Phosphatidylethanolamine biosynthesis in Shewanella woodyi (strain ATCC 51908 / MS32)

Class: Phospholipid metabolism

Sub-pathway: phosphatidylethanolamine from CDP-diacylglycerol
Step 2 of 2: Phosphatidylserine decarboxylase proenzyme, gene psd (Swoo_4180), UniProt B1KHV8, EC 4.1.1.65
  a 1,2-diacyl-sn-glycero-3-phospho-L-serine + H(+) = a 1,2-diacyl-sn-glycero-3-phosphoethanolamine + CO2 [RHEA:20828]
  Cofactors: pyruvate
  Location: Cell membrane; Peripheral membrane protein
  Evidence for the pathway: by sequence model
